pigq, phosphatidylinositol glycan anchor biosynthesis, class Q (Danio rerio)
============================================================

Lipid-related gene in the LIPID MAPS Proteome Database (LMP011532). Gene ID 321218. UniProt Q7T389.

Synonyms: cb359; sb:cb359; zgc:64027; wu:fa03b07
GO function: phosphatidylinositol N-acetylglucosaminyltransferase activity (IEA)
GO process: GPI anchor biosynthetic process (IEA)
GO component: integral component of membrane (IEA)
Domains: N-acetylglucosaminyl transferase component